Curated chemical-gene interactions, Comparative Toxicogenomics Database
Organism: Rattus norvegicus

Effects on cell and tissue processes:
- the compound results in increased regulation of blood pressure, in Cardiovascular System (PMID 20632668)
- Indomethacin inhibits the reaction [the compound results in increased regulation of blood pressure], in Cardiovascular System (PMID 20632668)
- the compound results in increased regulation of organ growth, in Heart (PMID 20632668)

Compound: Ethinyl Estradiol-Norgestrel Combination (MeSH D019304)
